xylose metabolism
GO-CAM causal activity model. Organism: Saccharomyces cerevisiae S288C.
Gene products: GRE3, XYL2

Activities:
1. aldose reductase (NADPH) activity, enabled by GRE3 [GO_REF:0000123]
   hydron + D-xylopyranose + NADPH(4-) => xylitol + NADP(3-) [GO_REF:0000123]
   occurs in: cytosol [GO_REF:0000123]
   part of: D-xylose metabolic process [GO_REF:0000123]
   provides input for step 2 (XYL2 D-xylulose reductase activity) [GO_REF:0000123]

2. D-xylulose reductase activity, enabled by XYL2 [GO_REF:0000123]
   xylitol + NAD(1-) => hydron + D-xylulose + NADH(2-) [GO_REF:0000123]
   occurs in: cytosol [GO_REF:0000123]
   part of: D-xylose metabolic process [GO_REF:0000123]